L-valine degradation II (MetaCyc pathway; reactions matched in BKMS-react)

- alcohol dehydrogenase (EC 1.1.1.1) [Homo sapiens ADH1A, ADH1B, ADH1C, ADH6, ADH7, ADH5; Mus musculus Adh1, Adh7, Adh5; Saccharomyces cerevisiae S288C ADH1, ADH2, ADH3, ADH4, ADH5, SFA1; Escherichia coli K-12 yiaY, adhE, adhP, eutG, frmA; Arabidopsis thaliana ADH1, At1g22430, At1g22440, At1g32780, At1g64710, At4g22110, At5g24760, At5g42250, ADH2]; alcohol dehydrogenase (NADP+) (EC 1.1.1.2) [Homo sapiens AKR1A1, AKR7A3; Mus musculus Akr1a1; Saccharomyces cerevisiae S288C ADH6, ADH7, YPR1; Escherichia coli K-12 ahr, dkgA, dkgB, gpr, yahK, yeaE, yqhD]; cyclohexanol dehydrogenase (EC 1.1.1.245): 2-methylpropan-1-ol + NAD+ = 2-methyl-propan-1-one + NADH
   note: natural substrates
   ids: MetaCyc RXN-7657; SABIO-RK 9859; BRENDA BS186845
- 2-aminoadipate transaminase (EC 2.6.1.39) [Homo sapiens AADAT; Mus musculus Aadat; Saccharomyces cerevisiae S288C ARO8]; branched-chain-amino-acid transaminase (EC 2.6.1.42) [Homo sapiens BCAT1, BCAT2; Mus musculus Bcat1, Bcat2; Saccharomyces cerevisiae S288C BAT1, BAT2; Escherichia coli K-12 ilvE; Arabidopsis thaliana BCAT1, BCAT2, BCAT3, BCAT5, BCAT6; Bacillus subtilis subsp. subtilis str. 168 ilvE, ilvK]; leucine transaminase (EC 2.6.1.6); valine-pyruvate transaminase (EC 2.6.1.66) [Escherichia coli K-12 avtA]; (R)-amine:2-oxo acid transaminase (EC 2.6.1.B21): L-valine + 2-oxoglutarate = 3-methyl-2-oxobutanoate + L-glutamate
   note: Also acts on L-isoleucine and L-leucine.; natural substrates
   ids: KEGG R01214; MetaCyc BRANCHED-CHAINAMINOTRANSFERVAL-RXN; SABIO-RK 1446; BRENDA BS356553
- pyruvate decarboxylase (EC 4.1.1.1) [Arabidopsis thaliana PDC1, PDC2, PDC3, PDC4]; benzoylformate decarboxylase (EC 4.1.1.7); branched-chain-2-oxoacid decarboxylase (EC 4.1.1.72) [Saccharomyces cerevisiae S288C ARO10, PDC1, PDC5, PDC6, THI3]; acetolactate synthase (EC 2.2.1.6) [Saccharomyces cerevisiae S288C ILV2; Escherichia coli K-12 ilvB, ilvG, ilvH, ilvI, ilvM, ilvN; Arabidopsis thaliana ALS; Bacillus subtilis subsp. subtilis str. 168 ilvB, ilvH, alsS]: 2-oxoisopentanoate = CO2 + isobutanal
   note: natural substrates
   ids: MetaCyc RXN-7643; BRENDA BS363283
Gene names in square brackets are Swiss-Prot proteins with that EC number.